a ganglioside GM2 + H2O = a ganglioside GA2 + N-acetylneuraminate
Rhea reaction RHEA:48172

Participants:
- a ganglioside GM2 [N-acetyl-β-D-galactosaminyl-(1→4)-[α-N-acetylneuraminyl-(2→3)]-β-D-galactosyl-(1→4)-β-D-glucosyl-(1↔1)-ceramide(1−)]: CHEBI:79218; formula C35H56N3O26R2, charge -1; SMILES *C(=O)N[C@@H](CO[C@@H]1O[C@H](CO)[C@@H](O[C@@H]2O[C@H](CO)[C@H](O[C@@H]3O[C@H](CO)[C@H](O)[C@H](O)[C@H]3NC(C)=O)[C@H](O[C@]3(C(=O)[O-])C[C@H](O)[C@@H](NC(C)=O)[C@H]([C@H](O)[C@H](O)CO)O3)[C@H]2O)[C@H](O)[C@H]1O)[C@@H](*)O
- H2O [water]: CHEBI:15377; formula H2O, charge 0; SMILES O
- a ganglioside GA2 [N-acetyl-β-D-galactosaminyl-(1→4)-β-D-galactosyl-(1→4)-β-D-glucosyl-(1↔1')-Cer]: CHEBI:90085; formula C24H40N2O18R2, charge 0; SMILES *C(=O)N[C@@H](CO[C@@H]1O[C@H](CO)[C@@H](O[C@@H]2O[C@H](CO)[C@H](O[C@@H]3O[C@H](CO)[C@H](O)[C@H](O)[C@H]3NC(C)=O)[C@H](O)[C@H]2O)[C@H](O)[C@H]1O)[C@@H](*)O
- N-acetylneuraminate: CHEBI:35418; formula C11H18NO9, charge -1; SMILES CC(=O)N[C@H]1[C@H]([C@H](O)[C@H](O)CO)OC(O)(C(=O)[O-])C[C@@H]1O
Reaction SMILES (left to right): *C(=O)N[C@@H](CO[C@@H]1O[C@H](CO)[C@@H](O[C@@H]2O[C@H](CO)[C@H](O[C@@H]3O[C@H](CO)[C@H](O)[C@H](O)[C@H]3NC(C)=O)[C@H](O[C@]3(C(=O)[O-])C[C@H](O)[C@@H](NC(C)=O)[C@]([H])([C@H](O)[C@H](O)CO)O3)[C@H]2O)[C@H](O)[C@H]1O)[C@@H](*)O.[H]O[H]>>*C(=O)N[C@@H](CO[C@@H]1O[C@H](CO)[C@@H](O[C@@H]2O[C@H](CO)[C@H](O[C@@H]3O[C@H](CO)[C@H](O)[C@H](O)[C@H]3NC(C)=O)[C@H](O)[C@H]2O)[C@H](O)[C@H]1O)[C@@H](*)O.[H][C@@]1([C@H](O)[C@H](O)CO)OC(O)(C(=O)[O-])C[C@H](O)[C@H]1NC(C)=O
Status: approved, chemically balanced.
General form of 1 reaction(s):
- a ganglioside GM2 (d18:1(4E)) + H2O = a ganglioside GA2 (d18:1(4E)) + N-acetylneuraminate (RHEA:48068)

Enzymes curated in Swiss-Prot (5 proteins, 3 organisms):
- Homo sapiens (Human): NEU4, Sialidase-4 (Q8WWR8; physiological direction left-to-right; experimental; PMID:15847605); NEU2, Sialidase-2 (Q9Y3R4; physiological direction left-to-right; by similarity)
- Mus musculus (Mouse): Neu4, Sialidase-4 (Q8BZL1; physiological direction left-to-right; by similarity); Neu2, Sialidase-2 (Q9JMH3; physiological direction left-to-right; experimental; PMID:10713120)
- Rattus norvegicus (Rat): Neu2, Sialidase-2 (Q64627; physiological direction left-to-right; by similarity)

Literature: PMID:15847605
